Text mining of the figure suggests these Homo sapiens genes: ZBP1, RIPK3, MLKL, NLRP3, DDX3X, TLR3, TBK1, IFI16, MAVS, TLR7, MYD88, TLR8
Text mining of the figure suggests these Mus musculus genes: Ripk3, Mlkl, Nlrp3, Ddx3x, Tlr3, Tbk1, Mavs, Tlr7, Myd88, Tlr8

Caption: Schematic diagram of innate immune response caused by IAV RNA. Upon IAV infection, viral ssRNA in the endosome is sensed by TLR7/8 and recruits the MyD88 adapter. Activated MyD88 induces the production of inflammatory cytokines through the TAK1-IKK-NF-κB signaling pathway. Viral double-stranded RNA in the endosome is sensed by TLR3, which further recruits TRIF and PI3K adapters, inducing the production of IFN through the TAK1-IRFs signaling pathway. Viral dsRNA in the cytoplasm is sensed by RIG-I and IFI16, leading to activation of NF-κB and phosphorylation of IRFs by binding to MAVS on mitochondria. Furthermore, IAV RNA can be sensed by NLRP3, which promotes the formation of inflammasomes, causing pyroptosis and secreting the IL-1β and IL-18. Of note, there is no direct evidence to demonstrate that IAV RNA can be recognized by DDX3X and MDA5 in mammals, which is indicated by dotted lines. Abbreviation: ROS, reactive oxygen species; MLKL, mixed lineage kinase domain-like pseudokinase. Other abbreviations are shown in the legend to .
Paper: Roles of RNA Sensors in Host Innate Response to Influenza Virus and Coronavirus Infections. Wei Li, et al. Int J Mol Sci. 2022 Aug;23(15):8285. PMC9368391, F1
Pathway figure: RNA Sensors in Host Innate Response to Influenza Virus and Coronavirus Infections
